Operon: dctS to dctP operon
Species: Bacillus subtilis 168
Database: SubtiWiki

Genes in order:
1. dctS (BSU_04450): two-component sensor kinase
2. dctR (BSU_04460): two-component response regulator
3. dctP (BSU_04470): C4-dicarboxylate transport protein
